Curated chemical-gene interactions, Comparative Toxicogenomics Database
Organism: Homo sapiens

The compound results in decreased activity of protein:
- PDE5A (PMID 17137605)

Compound: udenafil (MeSH C419664)
